GUCA2B: pathway-derived functional interactions
Reactome functional interaction network. Organism: Homo sapiens.

GUCA2B is functionally linked, without direction, to [same complex, shared input] GUCY2C.